N,1,2-tri-(9Z-octadecenoyl)-sn-glycero-3-phosphoethanolamine + H2O = N-(9Z-octadecenoyl) ethanolamine + 1,2-di-(9Z-octadecenoyl)-sn-glycero-3-phosphate + H(+)
Rhea reaction RHEA:45532

Left side:
- N,1,2-tri-(9Z-octadecenoyl)-sn-glycero-3-phosphoethanolamine [N,1,2-trioleoyl-sn-glycero-3-phosphoethanolamine(1−)]: CHEBI:85291; formula C59H109NO9P, charge -1; SMILES CCCCCCCC/C=C\CCCCCCCC(=O)NCCOP(=O)([O-])OC[C@@H](COC(=O)CCCCCCC/C=C\CCCCCCCC)OC(=O)CCCCCCC/C=C\CCCCCCCC
- H2O [water]: CHEBI:15377; formula H2O, charge 0; SMILES O
Right side:
- N-(9Z-octadecenoyl) ethanolamine [oleoyl ethanolamide]: CHEBI:71466; formula C20H39NO2, charge 0; SMILES CCCCCCCC/C=C\CCCCCCCC(=O)NCCO
- 1,2-di-(9Z-octadecenoyl)-sn-glycero-3-phosphate [1,2-dioleoyl-sn-glycero-3-phosphate(2−)]: CHEBI:74546; formula C39H71O8P, charge -2; SMILES CCCCCCCC/C=C\CCCCCCCC(=O)OC[C@H](COP(=O)([O-])[O-])OC(=O)CCCCCCC/C=C\CCCCCCCC
- H(+) [hydron]: CHEBI:15378; formula H, charge 1; SMILES [H+]
Reaction SMILES (left to right): CCCCCCCC/C=C\CCCCCCCC(=O)NCCOP(=O)([O-])OC[C@@H](COC(=O)CCCCCCC/C=C\CCCCCCCC)OC(=O)CCCCCCC/C=C\CCCCCCCC.[H]O[H]>>CCCCCCCC/C=C\CCCCCCCC(=O)NCCO.CCCCCCCC/C=C\CCCCCCCC(=O)OC[C@H](COP(=O)([O-])[O-])OC(=O)CCCCCCC/C=C\CCCCCCCC.[H+]
Status: approved, chemically balanced.
Gene Ontology function: GO:0070290 N-acylphosphatidylethanolamine-specific phospholipase D activity
Specific form of: an N-acyl-1,2-diacyl-sn-glycero-3-phosphoethanolamine + H2O = an N-acylethanolamine + a 1,2-diacyl-sn-glycero-3-phosphate + H(+) (RHEA:33159)

Enzymes curated in Swiss-Prot (5 proteins, 5 organisms):
- Mus musculus (Mouse): Napepld, N-acyl-phosphatidylethanolamine-hydrolyzing phospholipase D (Q8BH82; physiological direction left-to-right; experimental; PMID:14634025)
- Rattus norvegicus (Rat): Napepld, N-acyl-phosphatidylethanolamine-hydrolyzing phospholipase D (Q769K2; physiological direction left-to-right; experimental; PMID:16527816, PMID:17655883)
- Bos taurus (Bovine): NAPEPLD, N-acyl-phosphatidylethanolamine-hydrolyzing phospholipase D (Q58CN9; physiological direction left-to-right; by similarity)
- Homo sapiens (Human): NAPEPLD, N-acyl-phosphatidylethanolamine-hydrolyzing phospholipase D (Q6IQ20; physiological direction left-to-right; by similarity)
- Pongo abelii (Sumatran orangutan) (Pongo pygmaeus abelii): NAPEPLD, N-acyl-phosphatidylethanolamine-hydrolyzing phospholipase D (Q5RCU3; physiological direction left-to-right; by similarity)

Literature: PMID:14634025, PMID:17655883, PMID:16527816
